One subsystem of OptFlux repository model iJW145, a genome-scale metabolic model of Mycoplasmoides pneumoniae M129: 1 reaction.
The model file names no subsystems; reactions are grouped by the subsystem or pathway that their identifiers have in BiGG, VMH, KEGG or MetaCyc, so a group may be only a fragment of its pathway.

reaction | equation | compartment | EC | gene rule | PMID
acyl-ACP synthase (Mpn) | acyl carrier protein + ATP + Fatty Acid (Mpn) → Pyrophosphate + AMP + H+ + ACP-R (Mpn) | cytosol | - | - | -

Subsystem: Fatty Acid Degradation